CHCHD1
Organism: Homo sapiens
Identifier: Q96BP2
Protein name: Small ribosomal subunit protein mS37

Regulation collected from pathway and interaction resources:
1. HIF1A (Hypoxia-inducible factor 1-alpha) regulates transcription of CHCHD1 [HTRIdb; PMID 19828020]

Intercellular roles and location: intracellular